fktn (ZFIN:ZDB-GENE-070410-96)
GO-CAM causal activity model. Organism: Danio rerio.

Annotated activities:
- fktn acts causally upstream of or within muscle cell development [PMID 21926082]
- fktn acts causally upstream of or within regulation of glycoprotein biosynthetic process [PMID 22522421]
- fktn acts causally upstream of or within vasculogenesis [PMID 21926082]
- fktn has no recorded molecular function [GO_REF:0000015]